Nmu (MGI:MGI:1860476)
Organism: Mus musculus
Type: Gene Ontology causal activity model

Annotated activities:
- Nmu acts causally upstream of or within neuropeptide signaling pathway [sequence orthology: PMID 15635449]
- Nmu has neuromedin U receptor binding [sequence orthology: PMID 15635449]